4-(4-hydroxy-3-methoxyphenyl)-tetrahydro-3H-furo[3,4-c]furan-1-one (cpd35112) in ModelSEED biochemistry

formula C13H14O5, charge 0, mass 250.251; SMILES COc1cc(C2OCC3C(=O)OCC32)ccc1O; InChIKey HYZRWYQBGNTGTK-UHFFFAOYSA-N

MetaCyc CPD-20977

Formed in:
- H2O + Acceptor + (+)-6-hydroxypinoresinol <=> Donor-H2 + 2-methoxyhydroquinone + 4-(4-hydroxy-3-methoxyphenyl)-tetrahydro-3H-furo[3,4-c]furan-1-one (rxn41410)
Consumed in:
- H2O + 4-(4-hydroxy-3-methoxyphenyl)-tetrahydro-3H-furo[3,4-c]furan-1-one <=> H+ + 5-(4-hydroxy-3-methoxyphenyl)-4-(hydroxymethyl)oxolane-3-carboxylate (rxn41161)
- H2O + Acceptor + 4-(4-hydroxy-3-methoxyphenyl)-tetrahydro-3H-furo[3,4-c]furan-1-one <=> Donor-H2 + 4-hydroxy-4-(4-hydroxy-3-methoxyphenyl)-tetrahydrofuro[3,4-c]furan-1-one (rxn42721)